MNXR109333: R05122

Reaction: 6-(3'-Triphosphoryl-1'-methylglyceryl)-7-methyl-7,8-dihydrobiopterin (MNXM10357) + 2 S-adenosyl-L-homocysteine (MNXM1102167) + 2 H(+) (MNXM1) + H2O (WATER) = 2 S-adenosyl-L-methionine (MNXM1363767) + 2,5-Diamino-6-(5'-triphosphoryl-3',4'-trihydroxy-2'-oxopentyl)-amino-4-oxopyrimidine (MNXM4269)
Mass and charge balanced.
Compounds:
- 6-(3'-Triphosphoryl-1'-methylglyceryl)-7-methyl-7,8-dihydrobiopterin (MNXM10357; keggC:C06149), C11H20N5O13P3, charge 0, SMILES CC1NC2=C(N=C1C(C)(O)C(O)COP(=O)(O)OP(=O)(O)OP(=O)(O)O)C(=O)NC(N)=N2
- S-adenosyl-L-homocysteine (MNXM1102167; chebi:57856), C14H20N6O5S, charge 0, SMILES NC1=NC=NC2=C1N=CN2[C@@H]1O[C@H](CSCC[C@H]([NH3+])C(=O)[O-])[C@@H](O)[C@H]1O
- H(+) (MNXM1; mnx:PROTON), H, charge 1, SMILES [H+]
- H2O (WATER; mnx:WATER), H2O, charge 0, SMILES [H]O[H]
- S-adenosyl-L-methionine (MNXM1363767; chebi:59789), C15H23N6O5S, charge 1, SMILES C[S+](CC[C@H]([NH3+])C(=O)[O-])C[C@H]1O[C@@H](N2C=NC3=C2N=CN=C3N)[C@H](O)[C@@H]1O
- 2,5-Diamino-6-(5'-triphosphoryl-3',4'-trihydroxy-2'-oxopentyl)-amino-4-oxopyrimidine (MNXM4269; keggC:C06148), C9H18N5O14P3, charge 0, SMILES NC1=NC(NCC(=O)C(O)C(O)COP(=O)(O)OP(=O)(O)OP(=O)(O)O)=C(N)C(=O)N1

The same reaction in each source database:
- KEGG R05122: 2,5-Diamino-6-(5'-triphosphoryl-3',4'-trihydroxy-2'-oxopentyl)-amino-4-oxopyrimidine + 2 S-Adenosyl-L-methionine <=> 6-(3'-Triphosphoryl-1'-methylglyceryl)-7-methyl-7,8-dihydrobiopterin + 2 S-Adenosyl-L-homocysteine + H2O
- ModelSEED rxn03471 (R05122): 2 S-Adenosyl-L-methionine + 2,5-Diamino-6-(5'-triphosphoryl-3',4'-trihydroxy-2'-oxopentyl)- amino-4-oxopyrimidine = H2O + 2 S-Adenosyl-homocysteine + 2 H+ + 6-(3'-Triphosphoryl-1'-methylglyceryl)-7-methyl-7,8-dihydrobiopterin
